Pathway figure: Juvenile hormone and ecdysteroid hormone biosynthesis with number of hits from the P
Paper: De novo characterization of Phenacoccus solenopsis transcriptome and analysis of gene expression profiling during development and hormone biosynthesis. Surjeet Kumar Arya, et al. Sci Rep. 2018;8:7573. PMC5954142, F8

Caption: Juvenile hormone and ecdysteroid hormone biosynthesis with number of hits from the P. solenopsis transcriptome. (a) The analysis of the transcriptome identified homologues genes coding for enzymes of the Juvenile Hormone biosynthetic pathway, including Farnesylpyrophosphate synthase (Fpps); Juvenile Hormone Acid Methyltransferase (Jhamt); and Cytochrome P450 (CYP15A1); and for degradation of the Juvenile Hormone, with Juvenile Hormone Epoxide Hydrolase (Jheh); Juvenile Hormone Esterase 1 (jhe1), with respective number of identified hits at e < e−30 by Blastx. Chemical structures obtained from KEGG. (b) The analysis of the transcriptome identified homologues genes coding for enzymes of the Ecdysteoid hormone biosynthetic pathway, including Cholesterol 7-dehydrogenase (Neverland); and a series of cytochrome P450 enzymes encoded by the Halloween genes, such as spook (CYP307A); phantom (CYP306A1); disembodied (CYP302A1); shadow (CYP315A1); and shade (CYP314A1). For ecdysteroid inactivation, a 26-dehydroxylase (CYP18A1), with respective number of identified hits at e < e−30 by Blastx. Chemical structures obtained from KEGG.
